Possible Homo sapiens genes, matched automatically to the figure's text: CS, SDHB, PCK2

Caption: Glucose is metabolized by EMP pathway and acetate is overproduced, which can be then activated to acetyl-CoA. Acetyl-CoA is incorporated in the TCA and the glyoxylate shunt. During growth on succinate, gluconeogenesis is required for the formation of PEP and further intermediates of the EMP pathway, whereas the TCA cycle serves as the main catabolic process under these conditions. MS, malate synthase; ICL, isocitrate lyase; ICDP/K, isocitrate dehydrogenase kinase/phosphatase; IclR, isocitrate lyase repressor; P, promoter; POXB, pyruvate oxidase B; ACS, AMP-forming acetyl-CoA synthetase; PDHC, pyruvate dehydrogenase complex; PPS, phosphoenolpyruvate synthase; PKS, pyruvate kinase; PEP-CK, phosphoenolpyruvate carboxykinase; CS, citrate synthase; ACN, aconitase; SUC, succinyl-CoA synthetase complex; ICDH, isocitrate dehydrogenase; SDH, succinate dehydrogenase; FUM, fumarase; MDH, malate dehydrogenase.
Paper: Derepression of Mineral Phosphate Solubilization Phenotype by Insertional Inactivation of iclR in Klebsiella pneumoniae . Mahendrapal Singh Rajput, et al. PLoS One. 2015;10(9):e0138235. PMC4575152, F4
Pathway figure: Derepression of Mineral Phosphate Solubilization Phenotype by Insertional Inactivation of iclR in Klebsiella pneumoniae
